Regulation of T cell differentiation in thymus enabled by med14 Drer
GO-CAM causal activity model. Organism: Danio rerio.

Activities:
1. activity of med14 [mutant phenotype: PMID 35967429]
   is causally upstream of or within regulation of T cell differentiation in thymus [mutant phenotype: PMID 35967429]

Gene products: med14